9-O-Demethyl-2alpha-hydroxyhomolycorine
KEGG compound C12239

Properties
Formula: C17H19NO5
Exact mass: 317.1263
Mol weight: 317.3365

Cross-references
PubChem: 14384
ChEBI: 31153
NIKKAJI: J341.610K
